A KEGG ortholog group

[Reactions catalysed]
- trans,trans-Farnesyl diphosphate <=> alpha-Selinene + Diphosphate (R12260)

[Functional classification]
- KEGG Orthology (KO) > Not Included in Pathway or Brite > Unclassified: metabolism > Enzymes with EC numbers
- Enzymes > 4. Lyases > 4.2  Carbon-oxygen lyases > 4.2.3  Acting on phosphates > 4.2.3.198  this ortholog

This ortholog is alpha-selinene synthase.
KEGG ortholog K23172
Symbol: TPS2, SES
EC: 4.2.3.198

[References]
- Chuang L et al. Identification, Functional Characterization, and Seasonal Expression Patterns of Five Sesquiterpene Synthases in Liquidambar formosana. J Nat Prod 81:1162-1172 (2018) doi:10.1021/acs.jnatprod.7b00773
- Iijima Y et al. The biochemical and molecular basis for the divergent patterns in the biosynthesis of terpenes and phenylpropenes in the peltate glands of three cultivars of basil. Plant Physiol 136:3724-36 (2004) doi:10.1104/pp.104.051318
